Organism: Sulfurisphaera tokodaii (strain DSM 16993 / JCM 10545 / NBRC 100140 / 7) (Sulfolobus tokodaii)

Sub-pathway: D-glyceraldehyde 3-phosphate and pyruvate from 2-dehydro-3-deoxy-D-gluconate
Step 1 of 2: 2-dehydro-3-deoxygluconokinase, gene kdgK (STK_24780), UniProt Q96XN9, EC 2.7.1.45
  2-dehydro-3-deoxy-D-gluconate + ATP => 2-dehydro-3-deoxy-6-phospho-D-gluconate + ADP + H(+) [RHEA:14797] PMID:17407821
  Cofactors: a divalent metal cation
  Function: Involved in the degradation of glucose via the semi-phosphorylative Entner-Doudoroff pathway. Catalyzes the phosphorylation of 2-keto-3-deoxygluconate (KDG) to produce 2-keto-3-deoxy-6-phosphogluconate (KDPG). Can also use GTP, but not ADP or AMP, as a phosphoryl donor and 2-keto-D-gluconate (KG) as a phosphoryl acceptor.
  Evidence for the pathway: curator inference
Step 2 of 2: 2-dehydro-3-deoxy-phosphogluconate/2-dehydro-3-deoxy-6-phosphogalactonate aldolase, gene kdgA (STK_24790), UniProt F9VPG1, EC 4.1.2.55
  2-dehydro-3-deoxy-6-phospho-D-gluconate = D-glyceraldehyde 3-phosphate + pyruvate [RHEA:17089] PMID:17176250
  2-dehydro-3-deoxy-6-phospho-D-galactonate = D-glyceraldehyde 3-phosphate + pyruvate [RHEA:24464] PMID:17176250
  Function: Involved in the degradation of glucose and galactose via the Entner-Doudoroff pathway. Catalyzes the reversible cleavage of 2-keto-3-deoxy-6-phosphogluconate (KDPG) and 2-keto-3-deoxygluconate (KDG) forming pyruvate and glyceraldehyde 3-phosphate or glyceraldehyde, respectively. It is also able to catalyze the reversible cleavage of 2-keto-3-deoxy-6-phosphogalactonate (KDPGal) and 2-keto-3-deoxygalactonate (KDGal).

Pathway: 2-dehydro-3-deoxy-D-gluconate degradation (carbohydrate acid metabolism) in Sulfurisphaera tokodaii (strain DSM 16993 / JCM 10545 / NBRC 100140 / 7) (Sulfolobus tokodaii).
